Reaction: L-tyrosine,L-dopa:oxygen oxidoreductase
KEGG reaction R02078

Equation:
3,4-Dihydroxy-L-phenylalanine + L-Tyrosine + Oxygen <=> Dopaquinone + 3,4-Dihydroxy-L-phenylalanine + H2O

Compounds:
  H2O (C00001, H2O)
  Oxygen (C00007, O2)
  L-Tyrosine (C00082, C9H11NO3)
  3,4-Dihydroxy-L-phenylalanine (C00355, C9H11NO4)
  Dopaquinone (C00822, C9H9NO4)

Substrate-product pairs:
  L-Tyrosine / 3,4-Dihydroxy-L-phenylalanine (RC00046)
  3,4-Dihydroxy-L-phenylalanine / Dopaquinone (RC00180)

Pathways:
  Tyrosine metabolism (map00350)
  Metabolic pathways (map01100)

Enzymes:
  catechol oxidase (EC 1.10.3.1)
  tyrosinase (EC 1.14.18.1)

Orthologs:
  polyphenol oxidase (K00422)
  tyrosinase (TYR, K00505): human TYR
